MNXR182852: Solanesyl-diphosphate Transport

Reaction: all-trans-nonaprenyl diphosphate (MNXM741170) [side 1] = all-trans-nonaprenyl diphosphate (MNXM741170) [side 2]
Mass and charge balanced. Transport between compartments.
Compounds:
- all-trans-nonaprenyl diphosphate (MNXM741170; chebi:58391), C45H73O7P2, charge -3, SMILES CC(C)=CCC/C(C)=C/CC/C(C)=C/CC/C(C)=C/CC/C(C)=C/CC/C(C)=C/CC/C(C)=C/CC/C(C)=C/CC/C(C)=C/COP(=O)([O-])OP(=O)([O-])[O-]

The same reaction in each source database:
- ModelSEED rxn39253 (Solanesyl-diphosphate Transport; Sol-PP Trns): Solanesyl diphosphate [inside] = Solanesyl diphosphate [outside]
